MNXR152881: ADPglucose diphosphatase

Reaction: ADP-alpha-D-glucose + H2O = D-glucopyranose 1-phosphate + 2 H(+) + AMP
Mass and charge balanced.
Compounds:
- ADP-alpha-D-glucose (MNXM1105977; chebi:57498), C16H23N5O15P2, charge -2, SMILES NC1=NC=NC2=C1N=CN2[C@@H]1O[C@H](COP(=O)([O-])OP(=O)([O-])O[C@H]2O[C@H](CO)[C@@H](O)[C@H](O)[C@H]2O)[C@@H](O)[C@H]1O
- H2O (WATER; mnx:WATER), H2O, charge 0, SMILES [H]O[H]
- D-glucopyranose 1-phosphate (MNXM1364212; chebi:57629), C6H11O9P, charge -2, SMILES O=P([O-])([O-])OC1O[C@H](CO)[C@@H](O)[C@H](O)[C@H]1O
- H(+) (MNXM1; mnx:PROTON), H, charge 1, SMILES [H+]
- AMP (MNXM728294; chebi:456215), C10H12N5O7P, charge -2, SMILES NC1=NC=NC2=C1N=CN2[C@@H]1O[C@H](COP(=O)([O-])[O-])[C@@H](O)[C@H]1O
EC numbers: 3.6.1.13 (ADP-ribose diphosphatase); 3.6.1.21 (ADP-sugar diphosphatase); 3.6.1.9 (nucleotide diphosphatase)

The same reaction in each source database:
- BiGG ADPGLC (ADPglucose diphosphatase): AMP C10H12N5O7P + D-Glucose 1-phosphate + 2 H+ = ADPglucose C16H23N5O15P2 + H2O H2O
- SABIO-RK 1264: H2O + ADP alpha-D-glucoside = AMP + D-Glucose 1-phosphate
- VMH ADPGLC: Water + ADP alpha-D-glucoside(2-) => 2 h + AMP + D-Glucose 1-phosphate
